Mycotoxin Contamination: Occurrence, Biotransformation, Pathogenic Mechanisms, and Strategies for Nutritional Intervention
Mycotoxin Contamination: Occurrence, Biotransformation, Pathogenic Mechanisms, and Strategies for Nutritional Intervention. Chenyu Yao, et al. Molecules. 2025 Oct;30(19). PMC12525999, F1

Schematization of AFB1 biosynthetic route with main intermediate metabolites and associated functional genes (A); bioactivation and detoxification pathways of AFB1 (B)
